Organism: Saccharomyces cerevisiae S288C
EC: 1.14.13.9

Function:
Catalyzes the hydroxylation of L-kynurenine (L-Kyn) to form 3-hydroxy-L-kynurenine (L-3OHKyn). Required for synthesis of quinolinic acid.

Reactions catalysed:
Hydrogen Ion + NADPH + Oxygen + L-Kynurenine =>  3-hydroxy-L-kynurenine + NADP + Water

Enzyme or complex: Kynurenine 3-monooxygenase (BNA4, UniProt P38169)